LINC00536 (Homo sapiens): relations recorded in Comparative Toxicogenomics Database

LINC00536 is affected by Aflatoxin B2 alpha [PMID 30157460]; sodium arsenite [PMID 34032870].